Organism: Saccharomyces cerevisiae S288C
EC: 5.4.2.11

Reactions catalysed:
3-Phosphoglyceric acid <=> 2-Phospho-D-glyceric acid

Function:
Could be non-functional.

Enzyme or complex: Phosphoglycerate mutase 2 (GPM2, UniProt Q12008)